Organism: Homo sapiens

Regulation collected from pathway and interaction resources:
FOXP3 (Forkhead box protein P3) regulates transcription of [this gene product] [HTRIdb; PMID 20554955]

Target: PDZK1P1
Identifier: A8MUH7
Protein name: Putative PDZ domain-containing protein PDZK1P1